Organism: Haemophilus influenzae (strain 86-028NP)

Member: GTP 3',8-cyclase, gene moaA (NTHI1978), UniProt Q4QJR9, EC 4.1.99.22
  GTP + AH2 + S-adenosyl-L-methionine = (8S)-3',8-cyclo-7,8-dihydroguanosine 5'-triphosphate + 5'-deoxyadenosine + L-methionine + A + H(+) [RHEA:49576]
  Cofactors: [4Fe-4S] cluster
  Function: Catalyzes the cyclization of GTP to (8S)-3',8-cyclo-7,8-dihydroguanosine 5'-triphosphate.
  Evidence for the pathway: by sequence model
Member: Cyclic pyranopterin monophosphate synthase, gene moaC (NTHI1977), UniProt Q4QJS0, EC 4.6.1.17
  (8S)-3',8-cyclo-7,8-dihydroguanosine 5'-triphosphate = cyclic pyranopterin phosphate + diphosphate [RHEA:49580]
  Function: Catalyzes the conversion of (8S)-3',8-cyclo-7,8-dihydroguanosine 5'-triphosphate to cyclic pyranopterin monophosphate (cPMP).
  Evidence for the pathway: by sequence model

Pathway: molybdopterin biosynthesis (cofactor biosynthesis) in Haemophilus influenzae (strain 86-028NP).
